Organism: Homo sapiens
Source: DisGeNet, disease

Members (4):
- ITGA2B, ITGB3, KLKB1, SERPIND1

Category: Internal Carotid Artery Thrombosis